EC 1.3.7.1: 6-hydroxynicotinate reductase

Reaction catalysed:
- 1,4,5,6-tetrahydro-6-oxonicotinate + oxidized 2[4Fe-4S]-[ferredoxin] = 6-hydroxynicotinate + reduced 2[4Fe-4S]-[ferredoxin] + 2 H(+)
Other names: 6-hydroxynicotinic reductase; 6-oxotetrahydro-nicotinate dehydrogenase; HNA reductase
Comments:
- Forms part of the nicotinate-fermentation catabolism pathway in Eubacterium barkeri.
- Other enzymes involved in this pathway are EC 1.17.5.1, EC 3.5.2.18, EC 1.1.1.291, EC 5.4.99.4, EC 5.3.3.6, EC 4.2.1.85 and EC 4.1.3.32.
Class: Oxidoreductases (EC 1.-.-.-) > Acting on the CH-CH group of donors (EC 1.3.-.-) > With an iron-sulfur protein as acceptor (EC 1.3.7.-)
Rhea reactions: 1,4,5,6-tetrahydro-6-oxonicotinate + oxidized 2[4Fe-4S]-[ferredoxin] = 6-hydroxynicotinate + reduced 2[4Fe-4S]-[ferredoxin] + 2 H(+) (RHEA:17225)
Cofactors recorded on its proteins: an oxidized flavin (1), [2Fe-2S] cluster (1), [4Fe-4S] cluster (1)
Pathways recorded on its proteins:
- Cofactor degradation; nicotinate degradation; propanoate and pyruvate from 6-hydroxynicotinate (1)

Swiss-Prot proteins (1 in 1 organisms):
- Eubacterium barkeri (Clostridium barkeri): Hnr (Q0QLF7)
